L-histidine ammonia-lyase (urocanate-forming)
KEGG reaction R01168

Equation:
L-Histidine <=> Urocanate + Ammonia

Compounds:
  Ammonia (C00014, NH3)
  L-Histidine (C00135, C6H9N3O2)
  Urocanate (C00785, C6H6N2O2)

Substrate-product pairs:
  L-Histidine / Urocanate (RC00361)

Pathways:
  Histidine metabolism (map00340)
  Metabolic pathways (map01100)

Modules:
  Histidine degradation, histidine => N-formiminoglutamate => glutamate (M00045)

Enzymes:
  histidine ammonia-lyase (EC 4.3.1.3)

Orthologs:
  histidine ammonia-lyase (hutH, HAL, K01745): human HAL

Cross-references:
  RHEA: 21235
